trimazosin
Rattus norvegicus, Comparative Toxicogenomics Database, MeSH C005185

Interactions in context:
- trimazosin inhibits the reaction [SLC22A3 protein results in increased uptake of 1-Methyl-4-phenylpyridinium] (PMID 12411423)
